A biosynthetic gene cluster
Organism: Bacillus circulans (NCBI taxon 1397)
Biosynthetic class: saccharide
Locus: AJ781030.2
Annotation: completeness unknown, quality questionable.

Genes, in cluster order
- btrM (CAG77417.1; 258 aa, + strand): paromamine synthase. predicted role: biosynthetic, additional; domains Glycos_transf_1
- btrL (CAG77418.1; 604 aa, + strand): putative biosynthetic protein. predicted role: biosynthetic; domains NeoL
- btrA (CAG77419.1; 1225 aa, + strand): hypothetical protein
- btrB (CAG77420.1; 432 aa, + strand): putative hexosaminyl-6'-aminotransferase. predicted role: biosynthetic, additional; domain order Aminotran_3
- btrC (CAG77421.1; 368 aa, + strand): 2-deoxy-scyllo-inosose synthase. predicted role: biosynthetic; domains DOIS, DHQ_synthase
- btrD (CAG77422.1; 275 aa, + strand): hypothetical protein. predicted role: biosynthetic, additional; domains PIG-L
- btrE (CAG77423.1; 349 aa, + strand): putative 3-amino-2,3-dideoxy-scyllo-inositol 1-dehydrogenase. predicted role: biosynthetic, additional; domain order PKS_ER
- btrF (CAG77424.1; 232 aa, + strand): putative oxidoreductase. predicted role: biosynthetic, additional
- btrG (CAG77425.1; 156 aa, + strand): hypothetical protein
- btrH (CAG77426.1; 302 aa, + strand): hypothetical protein
- btrI (CAG77427.1; 87 aa, + strand): putative acyl carrier protein. predicted role: biosynthetic, additional; domain order PP-binding
- btrJ (CAG77428.2; 419 aa, + strand): putative biotin dependent carboxylase. predicted role: biosynthetic, additional; domains ATP-grasp_3, ATP-grasp
- btrK (CAG77429.1; 436 aa, + strand): putative glutamate decarboxylase. predicted role: biosynthetic, additional; domains Orn_DAP_Arg_deC, Orn_Arg_deC_N
- btrO (CAG77430.1; 341 aa, + strand): putative monoxygenase. predicted role: biosynthetic, additional
- btrP (CAG77431.1; 213 aa, + strand): putative mutase. predicted role: biosynthetic, additional
- btrQ (CAG77432.1; 496 aa, + strand): putative hexosaminyl 6'-dehydrogenase

References: PMID 16156513

This cluster makes butirosin (MIBiG BGC0000694).

Compounds
- butirosin: C21H49N5O22S2, 787.2311 Da; SMILES C1[C@@H]([C@H]([C@@H]([C@H]([C@@H]1NC(=O)C(CCN)O)O)O[C@H]2[C@@H](C([C@H](O2)CO)O)O)O[C@@H]3[C@@H]([C@H]([C@@H]([C@H](O3)CN)O)O)N)N.O.O.OS(=O)(=O)O.OS(=O)(=O)O; database ids pubchem:39862